n-dodecane
Rattus norvegicus, Comparative Toxicogenomics Database, MeSH C007548

N-dodecane results in increased expression of protein:
- Il6 (PMID 19152832)
- Tnf (PMID 15451557)

N-dodecane results in increased expression of protein modified form:
- Pomc, Tac1 (PMID 19152832)
